Relations of Homo sapiens EIF1AXP1 in Comparative Toxicogenomics Database, through Pathway Commons
Gene-to-gene relations here were derived automatically, often by joining two papers through a shared chemical. They need not mean that one gene acts on the other.

EIF1AXP1 has its expression controlled by NAT10 [PMID 35877022].
EIF1AXP1 is affected by aristolochic acid A [PMID 33212167].